Organism: Arabidopsis thaliana
Assembly: Heterodimer

Components:
- SAG101 (Senescence-associated carboxylesterase 101, UniProt Q4F883), 1 copy
- EDS1B (Protein EDS1B, UniProt Q9SU71), 1 copy

Evidence: biological system reconstruction evidence based on paralogy evidence used in manual assertion (ECO:0005546)
References: PMID 21434927, PMID 21301097, PMID 24331460

Complex: EDS1-SAG101 complex, variant EDS1B
Complex Portal accession: CPX-1617

Functions in basal disease resistance and resistance (R) gene-mediated effector triggered immunity (ETI), regulates accumulation of the hormone salicylic acid (SA) which is a necessary component of systemic immunity. Part of a family of systemic immunity complexes: EDS1-PAD4 complexes (CPX-1324 & CPX-1618) alone are sufficient for basal resistance, partly mediated via SA. EDS1-SAG101 complexes (this complex & CPX-1321) contribute to basal and TIR-NB-LRR-type R gene-triggered resistance in the absence of PAD4. Loss of SAG101 can be compensated for by the presence of PAD4 in both resistance responses. EDS1-PAD4-SAG101 complexes (CPX-1325 & CPX-1619) are required for resistance signalling against turnip crinkle virus.

Properties: Two isoforms of EDS1 (Q9SU71 and Q9SU72) interact with PAD4 and function redundantly in pathogen defense. EDS1 Glu466 is crucial for the EDS1-PAD4 interaction. Heterodimer with juxtaposed N-terminal alpha/beta hydrolase and C-terminal alpha-helical EP domains align via a large conserved interface. EDS1 N-terminal lipase-like domain alone is insufficient for resistance signalling. EDS1 and SAG101 N-terminal interface residues mediate heterodimer formation. On one face of the EDS1-SAG101 complex, long (18–28 residues) alpha helices bridging the N- and C-terminal domains form a helical groove in the heterodimer, which might serve as an interaction platform for other proteins through helix-helix packing. On the opposing face, the EDS1-SAG101 heterodimer creates a large cavity between the EP domains. EP domains of EDS1 and SAG101 participate in heterodimer fomation through a large interface of ~2,100 A^2 in which ~1,400 A^2 and ~700 A^2 of the solvent-accessible surface are buried between the lipase-like and EP domains, respectively. Although the alpha/beta hydrolase topology of all three proteins is evolutionary conserved this complex appear to be catalytically inactive.

Gene Ontology: systemic acquired resistance, salicylic acid mediated signaling pathway (GO:0009862); nucleus (GO:0005634); plant-type hypersensitive response (GO:0009626); EDS1 disease-resistance complex (GO:0106093)